# H2-T23
Organism: Mus musculus
Protein name: H-2 class I histocompatibility antigen, D-37 alpha chain

Receptors in cell-cell communication lists:
Cd8a (T-cell surface glycoprotein CD8 alpha chain): listed by CellChatDB v2, LIANA mouse consensus, NicheNet v1, OmniPath ligrecextra; MHC-I signalling; cell-cell contact; KEGG: mmu04514; predicted; stimulation; PMID 10809759
Klrd1 (Natural killer cells antigen CD94): listed by Baccin 2020, NicheNet v1, OmniPath ligrecextra; stimulation; membrane ligand; curators' verdict: correct; PMID 9886400, 16189514, 9815261, 18332182, 14734748, 9486650, 18083576, 18448674
Cd8b1: listed by CellChatDB v2, LIANA mouse consensus; MHC-I signalling; cell-cell contact; KEGG: mmu04514
Klrk1 (NKG2-D type II integral membrane protein): listed by NicheNet v1, OmniPath ligrecextra; predicted; PMID 24223577, 14734748, 9486650, 9886400, 28484462, 9815261
A0A0N4SV83: listed by OmniPath ligrecextra; stimulation; PMID 24223577, 9486650, 18448674, 15728498, 18332182
A0A171EBK7: listed by OmniPath ligrecextra; PMID 35922511
Cd8b (T-cell surface glycoprotein CD8 beta chain): listed by OmniPath ligrecextra; stimulation
Ephb4 (Ephrin type-B receptor 4): listed by NicheNet v1; predicted
Itga6 (Integrin alpha-6): listed by NicheNet v1; predicted
Klrc1: listed by NicheNet v1
Klrd1+Klrc1: listed by CellChatDB v2; MHC-I signalling; cell-cell contact; PMID 24223577
Klrd1+Klrc2: listed by CellChatDB v2; MHC-I signalling; cell-cell contact; PMID 24223577
Plxna3 (Plexin-A3): listed by NicheNet v1; predicted
Plxnb2 (Plexin-B2): listed by NicheNet v1; predicted
Q673W2: listed by OmniPath ligrecextra; stimulation; PMID 32196115
Q673W4: listed by OmniPath ligrecextra; stimulation; PMID 32196115
Q9WTJ9: listed by OmniPath ligrecextra; stimulation; PMID 24223577, 9486650, 18448674, 15728498, 18332182
Q9WU32: listed by OmniPath ligrecextra; stimulation; PMID 24223577, 9486650, 18448674, 15728498, 18332182
Slc16a4 (Probable monocarboxylate transporter 5): listed by OmniPath ligrecextra